Target: GLYCAM1
Organism: Homo sapiens
Identifier: Q8IVK1
Protein name: Putative glycosylation-dependent cell adhesion molecule 1

Regulation collected from pathway and interaction resources:
- Signalling regulators without a cited paper, each acts on GLYCAM1: SELL [CellChatDB]

Intercellular roles and location: receptor